Fosl2 mouse PMID:20837772
GO-CAM causal activity model. Organism: Mus musculus.

Activities:
1. activity of Fosl2 [mutant phenotype: PMID 20837772]
   is causally upstream of or within ossification [mutant phenotype: PMID 20837772]

2. activity of Fosl2 [mutant phenotype: PMID 20837772]
   is causally upstream of or within osteoblast differentiation [mutant phenotype: PMID 20837772]

3. activity of Fosl2 [mutant phenotype: PMID 20837772]
   is causally upstream of or within collagen biosynthetic process [mutant phenotype: PMID 20837772]

4. activity of Fosl2 [mutant phenotype: PMID 20837772]
   is causally upstream of or within gene expression [mutant phenotype: PMID 20837772]

Gene products: Fosl2